Text mining of the figure suggests these Homo sapiens genes: CUX1, SART3, IDO1, PIK3R1, PIK3R2, ARHGEF7, CBFA2T2, PPP1R13B, PPP1R12C, TGFB1, TGFB2, TGFB3, RAB5A, NR0B2, EEA1, CHUK

Paper: Class IA PI3Ks regulate subcellular and functional dynamics of IDO1. Alberta Iacono, et al. EMBO Rep. 2020 Dec 3;21(12):e49756. PMC7726814, F7
Pathway figure: Scheme of the possible role of the class IA PI3Ks in the overall immunoregulatory IDO1 signaling pathway in pDCs
